3-Hexaprenyl-4-hydroxybenzoate
KEGG compound C13425
Also called: 3-Hexaprenyl-4-hydroxybenzoic acid

Properties
Formula: C37H54O3
Exact mass: 546.4073
Mol weight: 546.82

Reactions
all-trans-Hexaprenyl diphosphate + 4-Hydroxybenzoate <=> 3-Hexaprenyl-4-hydroxybenzoate + Diphosphate (R05616, EC 2.5.1.39)
3-Hexaprenyl-4-hydroxybenzoate + Oxygen <=> 3-Hexaprenyl-4,5-dihydroxybenzoate + H2O (R06865, EC 1.14.13.-)

Classification
Lipids > PR  Prenol lipids > PR02 Quinones and hydroquinones > PR0201 Ubiquinones

Cross-references
PubChem: 586167
LIPIDMAPS: LMPR02010045
NIKKAJI: J669.042D
